Relations of Homo sapiens VCX2 in Comparative Toxicogenomics Database, through Pathway Commons
Gene-to-gene relations here were derived automatically, often by joining two papers through a shared chemical. They need not mean that one gene acts on the other.

VCX2 is affected by CGP 52608 [PMID 28238834]; aldehyde [PMID 25014914]; benzo[a]pyrene [PMID 22316170, 27901495]; butanal [PMID 26079696]; copper(II) sulfate [PMID 19549813]; pentanal [PMID 26079696]; phenobarbital [PMID 19159669]; propanal [PMID 26079696]; valproic acid [PMID 29154799].
VCX2 is in a complex with RORA.